Data on one enzyme class from the literature (BRENDA)
Reaction: L-alanine + a 2-oxo carboxylate = pyruvate + an L-amino acid

Altenbern, R.A.; Housewright, R.D. Transaminase in smooth Brucella abortus, strain 19 (1953), J. Biol. Chem., 204, 159-167.
Organisms: Brucella abortus
Substrates and products: pyruvate + L-isoleucine -> L-alanine + 3-methyl-2-oxopentanoate; pyruvate + L-leucine -> alanine + 4-methyl-2-oxopentanoate (product: i.e. 2-oxoisohexanoate); pyruvate + L-norleucine -> L-alanine + 2-oxohexanoate; pyruvate + L-phenylalanine -> L-alanine + 2-oxo-3-phenylpropanoate
Cofactors: pyridoxal 5'-phosphate (a pyridoxal phosphate protein)

Koide, Y.; Honma, M.; Shimomura, T. L-alanine-alpha-keto acid aminotransferase of Pseudomonas sp. (1977), Agric. Biol. Chem., 41, 781-784.
Organisms: Pseudomonas sp.
Substrates and products: L-alanine + 2-oxobutanoate <=> pyruvate + 2-aminobutanoate; L-alanine + 2-oxoglutarate <=> pyruvate + L-glutamate (at 2% of the activity with 2-oxobutanoate); L-alanine + 2-oxohexanoate <=> pyruvate + 2-aminohexanoate (at 81% of the activity with 2-oxobutanoate); L-alanine + 2-oxoisohexanoate <=> pyruvate + L-leucine (at 8% of the activity with 2-oxobutanoate); L-alanine + 2-oxoisopentanoate <=> pyruvate + L-valine (at 10% of the activity with 2-oxobutanoate); L-alanine + 2-oxopentanoate <=> pyruvate + L-norvaline (at 108% of the activity with 2-oxobutanoate); L-alanine + glyoxylate -> pyruvate + glycine (53% of the activity with 2-oxobutanoate); L-alanine + oxaloacetate <=> pyruvate + L-aspartate (at 16% of the activity with 2-oxobutanoate); pyruvate + L-2-aminobutanoate <=> L-alanine + 2-oxobutanoate (preferred amino donor); pyruvate + L-aspartate -> L-alanine + oxaloacetate (4% of the activity with L-2-aminobutanoate); pyruvate + L-glutamate <=> L-alanine + 2-oxoglutarate (4% of the activity with L-2-aminobutanoate); pyruvate + L-isoleucine -> L-alanine + 3-methyl-2-oxopentanoate (6% of the activity with L-2-aminobutanoate); pyruvate + L-leucine <=> alanine + 4-methyl-2-oxopentanoate (16% of the activity with L-2-aminobutanoate; product: i.e. 2-oxoisohexanoate); pyruvate + L-norleucine -> L-alanine + 2-oxohexanoate (31% of the activity with L-2-aminobutanoate); pyruvate + L-norvaline <=> L-alanine + 2-oxopentanoate (84% of the activity with L-2-aminobutanoate); pyruvate + L-phenylalanine -> L-alanine + 2-oxo-3-phenylpropanoate (4% of the activity with L-2-aminobutanoate); pyruvate + L-threonine -> L-alanine + 3-hydroxy-2-oxobutanoate (3% of the activity with L-2-aminobutanoate); pyruvate + L-valine <=> L-alanine + 3-methyl-2-oxobutanoate (8% of the activity with L-2-aminobutanoate)
pH optimum: 8 (assay at)
Temperature optimum: 30 °C (assay at)
Purification: enzyme F-II

Enzyme: EC 2.6.1.12: alanine-oxo-acid transaminase.
Class: Transferases > Transferring nitrogenous groups > Transaminases
Synonyms: alanine-keto acid aminotransferase, alanine-oxo acid aminotransferase, aminotransferase, alanine-keto acid, L-alanine-alpha-keto acid aminotransferase, leucine-alanine transaminase
BRENDA pathways: C4 and CAM-carbon fixation; alanine metabolism; phenylalanine metabolism; tyrosine metabolism
KEGG pathways: Alanine, aspartate and glutamate metabolism; Biosynthesis of secondary metabolites; Carbon fixation in photosynthetic organisms; Microbial metabolism in diverse environments; Phenylalanine metabolism; Phenylalanine, tyrosine and tryptophan biosynthesis; Tropane, piperidine and pyridine alkaloid biosynthesis; Tyrosine metabolism; Valine, leucine and isoleucine biosynthesis
MetaCyc pathways: C4 photosynthetic carbon assimilation cycle, NAD-ME type; C4 photosynthetic carbon assimilation cycle, PEPCK type; L-alanine biosynthesis I; L-alanine biosynthesis II; L-alanine degradation II (to D-lactate); L-alanine degradation III; L-alanine degradation V (oxidative Stickland reaction); L-alanine degradation VI (reductive Stickland reaction); L-homophenylalanine biosynthesis; L-phenylalanine degradation III; L-tyrosine degradation III; anaerobic energy metabolism (invertebrates, cytosol)
Koide 1977, Protein: enzyme F-II